RHEA:31423: (-)-alpha-cedrene synthase

Enzyme classification: EC 4.2.3.227, (-)-alpha-cedrene synthase
Equation: (2Z,6E)-farnesyl diphosphate = (-)-alpha-cedrene + diphosphate
Left side:
- (2Z,6E)-farnesyl diphosphate [2-cis,6-trans-farnesyl diphosphate(3−)]: CHEBI:162247; formula C15H25O7P2, charge -3; SMILES CC(C)=CCC/C(C)=C/CC/C(C)=C\COP(=O)([O-])OP(=O)([O-])[O-]
Right side:
- (-)-alpha-cedrene [cedr-8-ene]: CHEBI:10216; formula C15H24, charge 0; SMILES CC1=CC[C@@]23C[C@@H]1C(C)(C)[C@@H]2CC[C@H]3C
- diphosphate [diphosphate(3−)]: CHEBI:33019; formula HO7P2, charge -3; SMILES O=P([O-])([O-])OP(=O)([O-])O
Reaction SMILES (left to right): CC(C)=CCC/C(C)=C/CC/C(C)=C\COP(=O)([O-])OP(=O)([O-])[O-]>>[H][C@@]12CC[C@@H](C)[C@@]13CC=C(C)[C@H](C3)C2(C)C.O=P([O-])([O-])OP(=O)([O-])O
Status: approved, chemically balanced.
Cross-references: MetaCyc RXN-8585

Enzymes curated in Swiss-Prot (1 proteins, 1 organisms):
- Nicotiana tabacum (Common tobacco): EAS3, 5-epi-aristolochene synthase (Q40577; physiological direction left-to-right; experimental; PMID:20175559, PMID:20201526)

Literature: PMID:20201526, PMID:20175559
